CD14 (Homo sapiens): relations recorded in Comparative Toxicogenomics Database
Pathway Commons computed the links between genes from records about chemicals. Many just mean that two genes share a chemical or a treatment in the cited papers.

CD14 changes the state of IL1B [PMID 15910421]; MMP1 [PMID 18180316].
CD14 controls expression of CXCL8 [PMID 23680697]; IFIT2 [PMID 32796029]; IFNB1 [PMID 32796029].
CD14 has its expression controlled by CSF1 [PMID 16267019]; CSF2; HOXC4; HRH2 [PMID 14499251]; IFNG [PMID 29126656]; IL32; IL4; LY96; NPM1 [PMID 25242579]; PML [PMID 15988048]; PTPN11 [PMID 32417439]; RAF1 [PMID 18628207]; RARA [PMID 15988048]; TGFB1 [PMID 15988048, 30165855]; TNF [PMID 19117987]; TNFSF11 [PMID 16267019].
CD14 has its state changed by CD247 [PMID 18495781, 24792400]; CD28 [PMID 18495781, 24792400]; CD3D [PMID 18495781, 24792400]; CD3E [PMID 18495781, 24792400]; CD3G [PMID 18495781, 24792400]; CYP27B1 [PMID 16494812, 18495781, 21542014, 26704532]; FGF23 [PMID 15264182, 15917335, 16020653, 18495781]; GC [PMID 6894152, 18495781]; PTH [PMID 15891005, 18495781].
CD14 is affected by (-)-epigallocatechin 3-gallate [PMID 22079256]; 1-nitropyrene [PMID 19041380]; 17beta-estradiol [PMID 30165855]; 1alpha,25-dihydroxyvitamin D2 [PMID 22751936]; 2,2',4,4'-Tetrabromodiphenyl ether [PMID 31675489]; 2,2',5,5'-tetrachlorobiphenyl [PMID 36804509]; 2,3,7,8-tetrachlorodibenzodioxine [PMID 29704546]; 2,4,6-tribromophenol [PMID 31675489]; 2,4-dibromophenyl 2,4,6-tribromophenyl ether [PMID 31675489]; 2-(2-amino-3-methoxyphenyl)chromen-4-one [PMID 14729647, 18180316, 20226526]; 4-methylhistamine [PMID 14499251]; 5-aza-2'-deoxycytidine [PMID 18718068, 19117987, 19151715]; Arsenic [PMID 12928151, 32525701]; Arsenic Trioxide [PMID 15073043, 20226526, 22521957, 23911876]; BAY11-7085 [PMID 18180316]; CGP 52608 [PMID 28238834]; CH-223191 [PMID 29704546]; Copper [PMID 30911355]; Delta(9)-tetrahydrocannabinol [PMID 32272438]; Dimaprit [PMID 14499251]; FREE Fe [PMID 20368581]; Glucose [PMID 18180316]; Glyphosate [PMID 31295307]; Iron [PMID 20368581]; Licochalcone B [PMID 33647349].
CD14 is affected by N(alpha)-methyl-L-tryptophan [PMID 31054353]; N,N,N',N'-tetrakis(2-pyridylmethyl)ethylenediamine [PMID 20089671]; N-acetyl-L-cysteine [PMID 20368581]; Phosphorus [PMID 17715259]; Resveratrol [PMID 15135313, 16267019, 23557933]; S-(1,2-dichlorovinyl)-L-cysteine [PMID 35811015]; SB 203580 [PMID 18180316, 20226526]; SB-202190 [PMID 14729647]; Selenium [PMID 21481475]; U0126 [PMID 20868229]; Vitamin D metabolite [PMID 20368581]; Y-27632 [PMID 32417439]; Zinc deficiency [PMID 20089671]; adenosine [PMID 21538184]; aflatoxin B1 [PMID 27153756]; alfacalcidol [PMID 15946915]; all-trans-retinoic acid [PMID 11504768, 14646600, 15988048, 16019559, 16766008, 33167477]; all-trans-retinol [PMID 17033190]; aluminium hydroxide [PMID 18390722]; amphotericin B [PMID 28534445]; anthra[1,9-cd]pyrazol-6(2H)-one [PMID 14729647, 18180316]; antimycin A [PMID 10491287]; aristolochic acid A [PMID 33212167]; arsenite(3-) [PMID 23974009]; atorvastatin [PMID 18333374].
CD14 is affected by azathioprine [PMID 22623647]; benzo[a]pyrene [PMID 19244278, 19770486, 20064835, 20106945, 27901495, 29524502]; bisphenol A [PMID 31675489]; cadmium atom [PMID 20868229, 21481475]; calciol [PMID 15988048, 18628207]; calcitriol [PMID 1450407, 10799658, 11158396, 11504768, 12441127, 14729647 and 12 more]; carnosic acid [PMID 11504768]; chelator [PMID 30911355]; cimetidine [PMID 11556524]; ciprofibrate [PMID 12649303]; clofibrate [PMID 12649303]; copper(II) sulfate [PMID 19549813]; cortisol [PMID 17033190]; crocidolite asbestos [PMID 25757056]; curcumin [PMID 18180316]; cyclosporin A [PMID 20106945, 25224403, 25562108]; deoxynivalenol [PMID 19549553]; dexamethasone [PMID 10614771]; dimethyl sulfoxide [PMID 26036281]; disodium selenite [PMID 18175754]; ellagic acid [PMID 20816778]; fenofibrate [PMID 25572481]; gefitinib [PMID 20226526]; histamine [PMID 14499251]; hydroxychloroquine [PMID 28863153].
CD14 is affected by kaempferol [PMID 28711657]; lipopolysaccharide [PMID 10223745, 10975854, 12057914, 12176910, 14609719, 15135313 and 15 more]; lithocholic acid [PMID 18180267, 19244278]; malathion [PMID 32069766]; metformin [PMID 26036281]; methotrexate [PMID 28863153]; methylisothiazolinone [PMID 31629900]; nickel atom [PMID 23195993, 24768652, 25583101]; obeticholic acid [PMID 27939613]; oligomycin [PMID 10491287]; oligomycin A [PMID 26036281]; ozone [PMID 17095637, 26342085, 27325435, 30848106, 33026818]; paracetamol [PMID 17093179]; paraquat [PMID 28012437, 32680482, 34097952]; paricalcitol [PMID 12618899, 17715259]; parthenolide [PMID 20089671]; perfluorononanoic acid [PMID 32588087]; perfluorooctane-1-sulfonic acid [PMID 36864359]; perfluorooctanoic acid [PMID 26879310]; phenethyl caffeate [PMID 16766008]; phenobarbital [PMID 19084549]; phorbol 13-acetate 12-myristate [PMID 16430862, 19135038, 20089671, 26036281, 30218697, 33268675 and 1 more]; pinostrobin [PMID 37777166]; poly(propyleneimine) analog [PMID 16308212]; potassium chromate [PMID 22079256].
CD14 is affected by pyrithione [PMID 20089671]; pyrrolidine dithiocarbamate [PMID 20368581]; rotenone [PMID 10491287, 28374803]; sertraline [PMID 24865413]; silicon dioxide [PMID 25351596]; sodium arsenite [PMID 15710175, 21134390, 28589171, 28595984, 31233874, 34032870]; sodium dichromate [PMID 17685462]; sulfasalazine [PMID 28863153]; sulforaphane [PMID 26833863]; testosterone [PMID 21592394, 33359661]; thymoquinone [PMID 31935363]; trichostatin A [PMID 18718068]; triphenyltin analog [PMID 12788061]; triprolidine [PMID 11556524]; troglitazone [PMID 12649303, 19140230, 25572481]; urethane [PMID 28818685]; xestospongin C [PMID 23395717]; zoledronic acid [PMID 24714768, 28871336].
CD14 is in a complex with MZF1; RORA.